Galactarate degradation in Escherichia coli O127:H6 (strain E2348/69 / EPEC)

Class: Carbohydrate acid metabolism

Sub-pathway: D-glycerate from galactarate
Step 2 of 3: 5-keto-4-deoxy-D-glucarate aldolase, gene garL (E2348C_3412), UniProt B7UJ26, EC 4.1.2.20
  5-dehydro-4-deoxy-D-glucarate = 2-hydroxy-3-oxopropanoate + pyruvate [RHEA:27726]
  2-dehydro-3-deoxy-D-glucarate = 2-hydroxy-3-oxopropanoate + pyruvate [RHEA:10268]
  Cofactors: Mg(2+)
  Function: Catalyzes the reversible retro-aldol cleavage of both 5-keto-4-deoxy-D-glucarate and 2-keto-3-deoxy-D-glucarate to pyruvate and tartronic semialdehyde.
  Evidence for the pathway: by sequence model
